Androstanolone (cpd02435) in ModelSEED biochemistry

formula C19H30O2, charge 0, mass 290.0; SMILES C[C@]12CCC(=O)C[C@@H]1CC[C@@H]1[C@@H]2CC[C@]2(C)[C@@H](O)CC[C@@H]12; InChIKey NVKAWKQGWWIWPM-ABEVXSGRSA-N

Synonyms: 17-beta-hydroxy-5-alpha-androstan-3-one; 17-beta-hydroxyandrostan-3-one; 17-hydroxy-10,13-dimethyl-1,2,4,5,6,7,8,9,10,11,12,13,14,15,16, 17-hexadecahydrocyclopenta[a]phenanthren-3-one; 17beta-Hydroxy-5alpha-androstan-3-one; 17beta-Hydroxyandrostan-3-one; 17beta-hydroxy-5alpha-androstan-3-one; 17beta-hydroxyandrostan-3-one; 4,5alpha-dihydrotestosterone

KEGG C03917; MetaCyc 17-BETA-HYDROXY-5ALPHA-ANDROSTAN-3-O; ChEBI 16330; BiGG 5adtststerone

Formed in:
- NAD + Androstan-3alpha,17beta-diol <=> NADH + H+ + Androstanolone (rxn03008, EC 1.1.1.53)
- NADP + 5alpha-Androstan-3beta,17beta-diol <=> NADPH + H+ + Androstanolone (rxn03017, EC 1.1.1.210)
- 3alpha-androstanediol + NAD-P-OR-NOP <=> H+ + Androstanolone + NADH-P-OR-NOP (rxn22725, EC 1.1.1.213)
- NADPH + H+ + Testosterone <=> NADP + Androstanolone (rxn26973, EC 1.3.99.5)
- NADP + 3alpha-androstanediol <=> NADPH + H+ + Androstanolone (rxn37152, EC 1.1.1.213)
- NAD + 3alpha-androstanediol <=> NADH + H+ + Androstanolone (rxn37153, EC 1.1.1.213)
- NAD + 5alpha-Androstan-3beta,17beta-diol <=> NADH + H+ + Androstanolone (rxn51499)
Consumed in:
- Androstanolone + A <=> Testosterone + AH2 (rxn06174, EC 1.3.99.5)
- NADPH + H+ + Androstanolone <=> NADP + Androstan-3alpha,17beta-diol (rxn14041, EC 1.1.1.50)
- NAD + Androstanolone <=> NADH + H+ + Androstanedione (rxn51470)
- NADP + Androstanolone <=> NADPH + H+ + Androstanedione (rxn51484)
- UDPglucuronate + Androstanolone <=> UDP + H+ + 5alpha-dihydrotestosterone 17-O-(beta-D-glucuronate) (rxn53400)
- O2 + Androstanolone + reduced [NADPH--hemoprotein reductase] <=> H2O + H+ + 17beta,19-dihydroxy-3-oxo-5alpha-androstanone + oxidized [NADPH--hemoprotein reductase] (rxn53445)
- O2 + Androstanolone + reduced [NADPH--hemoprotein reductase] <=> H2O + H+ + 17beta,18-dihydroxy-3-oxo-5alpha-androstanone + oxidized [NADPH--hemoprotein reductase] (rxn53448)